NAD+ + Succinate semialdehyde + H2O = NADH + Succinic acid ( Glutamic acid and Glutamine metabolism )
Source: INOH, through Pathway Commons. Organism: Homo sapiens.
Genes (1): ALDH5A1
Small molecules (2): succinic acid; succinic semialdehyde
These relations were computed from reaction records, so a cited paper may support only one of the underlying steps. Where INOH names a whole class, such as kinases, every member is listed, tested or not.

Binary relations derived from the pathway's reactions:
Each of succinic acid, succinic semialdehyde is consumed under control of ALDH5A1.
succinic acid is used to produce succinic semialdehyde.
succinic semialdehyde is used to produce succinic acid.
ALDH5A1 controls production of succinic acid, succinic semialdehyde.